Simplified lignin biosynthetic pathway in plants showing initial steps
Metabolomic profiling of shade response and in silico analysis of PAL homologs imply the potential presence of bifunctional ammonia lyases in conifers. Sonali Sachin Ranade, et al. Physiol Plant. 2025 Mar 27;177(2). PMC11949857, F1

Simplified lignin biosynthetic pathway in plants showing initial steps. The enzymes that catalyse the first couple of steps in this pathway include phenylalanine ammonia‐lyase (PAL), cinnamate 4‐hydroxylase (C4H) in dicots and monocots where phenylalanine is first deaminated by the enzyme PAL to form cinnamate and then hydroxylated by cinnamate‐4‐hydroxylase (C4H) to p‐coumarate. Monocots (grasses) additionally contain the bifunctional phenylalanine/tyrosine ammonia‐lyase (PTAL) that catalyses the deamination of Phe/Tyr leading to the formation of p‐coumarate directly
